# Acridine
KEGG compound C20141

[Properties]
* Formula: C13H9N
* Exact mass: 179.0735
* Mol weight: 179.22

[Cross-references]
* CAS: 260-94-6
* PubChem: 135626601
